MNXR204569: reaction in the MetaNetX namespace

Reaction: diphosphate (MNXM11) + CO2 (MNXM13) + 2 H(+) (MNXM1) + 2-demethylmenaquinol-8 (MNXM558) = octaprenyl diphosphate (MNXM1372304) + 1,4-dihydroxy-6-naphthoate (MNXM6586)
Mass and charge balanced.

The same reaction in each source database:
- VMH DH6NAOT4: h + 1,4-dihydroxy-6-naphthoate + all-trans-Octaprenyl diphosphate => Carbon dioxide + Diphosphate + 2-Demethylmenaquinol 8
